Inborn Errors of Immunity Presenting with Early-Onset Severe Atopy
Inborn Errors of Immunity Presenting with Early-Onset Severe Atopy. Nipat Chuleerarux, et al. Medicina (Kaunas). 2025 Jan;61(1). PMC11767231, F9

Regulatory T cell signaling requires the STAT5 pathway to encode the FOXP3 gene, which is needed for appropriate T cell functioning and regulatory T cell differentiation

Candidate Homo sapiens genes, from OCR of the figure and alias matching: IL2, IL2RA, ISG20, STAT5A, STAT5B, FOXP3
